Kinetic measurements of one enzymatic reaction
Escherichia coli: 4-aminobutyrate transaminase (EC 2.6.1.19), gabT (P22256), puuE (P50457). Source: Kinetic and crystallographic analysis of active site mutants of Escherichia coli gamma-aminobutyrate aminotransferase (PMID 15723541).
  forward direction; cofactor Pyridoxal phosphate; pH 8, 25 °C; concentration(Pyridoxal phosphate) 4e-05 M, kcat 0.00086 ± 2e-05 s^-1, concentration(2-Methylaspartic acid) 0.08 M, concentration(2-Oxoglutarate) 0.0024 M
  forward direction; cofactor Pyridoxal phosphate
Escherichia coli: 4-aminobutyrate transaminase (EC 2.6.1.19), puuE (P50457), gabT (P22256). Source: Kinetic and crystallographic analysis of active site mutants of Escherichia coli gamma-aminobutyrate aminotransferase (PMID 15723541).
  forward direction; cofactor Pyridoxal phosphate

Reaction: 2-Oxoglutarate + 2-Methylaspartic acid <-> L-Glutamate + CO2 + Acetoacetate (SABIO-RK)